A lipid-related gene of Mus musculus (LIPID MAPS Proteome Database).

EC Number: 2.4.1.146
Catalytic Activity: UDP-N-acetyl-D-glucosamine + beta-D- galactosyl-(1->3)-(N-acetyl-D-glucosaminyl-(1->6))-N-acetyl-D- galactosaminyl-R = UDP + N-acetyl-beta-D-glucosaminyl-(1->3)-beta- D-galactosyl-(1->3)-(N-acetyl-D-glucosaminyl-(1->6))-N-acetyl-D- galactosaminyl-R.
Function: Has a beta-1,3-N-acetylglucosaminyltransferase activity for type 2 oligosaccharides.
Pathway: Protein modification; protein glycosylation.
Similarity: Belongs to the glycosyltransferase 31 family. {ECO:0000305}.
Subcellular Location: Golgi apparatus membrane {ECO:0000305}; Single-pass type II membrane protein {ECO:0000305}.
KEGG pathways: Glycosphingolipid biosynthesis - lacto and neolacto series; Metabolic pathways
Reactome pathways: Keratan sulfate biosynthesis; Keratan sulfate/keratin metabolism
GO function: beta-1,3-galactosyl-O-glycosyl-glycoprotein beta-1,3-N-acetylglucosaminyltransferase activity (IEA); galactosyltransferase activity (IEA)
GO process: protein glycosylation (IEA)
GO component: Golgi apparatus (IEA); integral component of membrane (IEA)
Domains: Glycosyl transferase, family 31

The entry described above is B3gnt3, UDP-GlcNAc:betaGal beta-1,3-N-acetylglucosaminyltransferase 3 (Mus musculus).